# Lymph
Organism: Homo sapiens
Source: UniProt tissue, tissue

Members (4):
- APOE, CEP85L, EIF3E, SOD3